Relations of Homo sapiens SNORD116-22 in Comparative Toxicogenomics Database, through Pathway Commons

SNORD116-22 is affected by Aflatoxin B2 alpha [PMID 30157460]; benzo[a]pyrene [PMID 27901495, 30157460]; cisplatin [PMID 27392435]; sodium arsenite [PMID 22714537].